Organism: Salmonella newport (strain SL254)

Sub-pathway: glutathione from L-cysteine and L-glutamate
Step 1 of 2: Glutamate--cysteine ligase, gene gshA (SNSL254_A3020), UniProt B4T394, EC 6.3.2.2
  L-cysteine + L-glutamate + ATP = gamma-L-glutamyl-L-cysteine + ADP + phosphate + H(+) [RHEA:13285]
  Evidence for the pathway: by sequence model

Pathway: glutathione biosynthesis (sulfur metabolism) in Salmonella newport (strain SL254).
